Pathway figure: Molecular Functions and Pathways of Plastidial Starch Phosphorylase (PHO1) in Starch Metabolism: Current and Future Perspectives
Paper: Molecular Functions and Pathways of Plastidial Starch Phosphorylase (PHO1) in Starch Metabolism: Current and Future Perspectives. Noman Shoaib, et al. Int J Mol Sci. 2021 Oct;22(19):10450. PMC8509025, F1
Candidate Homo sapiens genes, from OCR of the figure and alias matching: MOS, SHE, GLE1, GPT, FRK, GLC1P
Candidate Mus musculus genes, from OCR of the figure and alias matching: Mos, She, pad, Gle1, Gpt, Frk

Caption: Putative roles of PHO1 and PHO2 in starch biosynthesis and degradation in the non-photosynthetic cell. Abbreviations: GWD: glucan water dikinase, PWD: phospho-glucan water dikinase, DBE: debranching enzyme, DPE1, plastidial disproportionating enzyme, PHO1, plastidial starch phosphorylase, AGPase: ADP-Glc pyrophosphorylase, SSs: starch synthases, SBEs: starch branching enzymes, DPE2: cytosolic disproportionating enzymes, PHO2: cytosolic starch phosphorylase, INV: invertase, HXK: hexose kinase, FRK: fructose kinase, GPI: glucose-6-phosphate isomerase, GT: glucose transporter, MEX1: maltose transporter, GPT: glucose-6-phosphate transporter, Pi: inorganic phosphate, Glc-1-P: glucose-1-phosphate, Glc-6-P: glucose-6-phoshphate, F-6-P: fructose-6-phosphate and MOs: malto oligosaccharide, G2: maltose, G3: maltotriose, and G4: maltotetraose. The orange box indicates the concerted action of DPE1 and PHO1, which might define the fate of the metabolites. The trimmed MOs that are generated by the action of DBEs and PHO1 and branched oligosaccharides enter the starch biosynthetic pathway together, where they are first elongated by the concerted action of DPE1 and PHO1 metabolon, followed by the further elongation of by the SBEs and PHO1 complex. Alternatively, branched oligosaccharides are further elongated and branched by the combined action of PHO1 and isozymes of SBEs. Fusion of the generated products leads to the formation of pre-amylopectin via the possible complex of PHO1, SSs, and SBEs isozymes (still unknown). Trimming of MOs on the pre-mature amylopectin leads to its maturation that further combines with amylose (generated via the action of GBSSI) to form the starch granules. Produced from [,,,,,,,].
